Ligand: CGB8
Organism: Homo sapiens

Receptors in cell-cell communication lists:
LHCGR (Lutropin-choriogonadotropic hormone receptor): listed by ConnectomeDB2025, Guide to Pharmacology (via LIANA), LIANA consensus; PMID 12727981, 1922095
SIRPA (Tyrosine-protein phosphatase non-receptor type substrate 1): listed by Ramilowski 2015, iTALK; putative